The quinate/shikimate catabolic and shikimate biosynthetic pathways
Regulation of Expression of Genes Involved in Quinate and Shikimate Utilization in Corynebacterium glutamicum . Haruhiko Teramoto, et al. Appl Environ Microbiol. 2009 Jun;75(11):3461-3468. PMC2687277, F1

The quinate/shikimate catabolic and shikimate biosynthetic pathways. Quinate is catabolized to form protocatechuate through the three reactions catalyzed by quinate/shikimate dehydrogenase (C. glutamicum QsuD), dehydroquinate dehydratase (QsuC), and dehydroshikimate dehydratase (QsuB). Shikimate is converted to dehydroshikimate by quinate/shikimate dehydrogenase (QsuD). Protocatechuate is subsequently metabolized by the β-ketoadipate pathway. Dehydroquinate dehydratase and shikimate dehydrogenase reactions are also involved in the shikimate biosynthetic pathway, which converts phosphoenolpyruvate and erythrose 4-phosphate, intermediate metabolites of glycolysis and the pentose phosphate pathway, respectively, to chorismate. Chorismate is a starting metabolite of branched pathways leading to the biosynthesis of various aromatic compounds.
